Wastewater
Homo sapiens, Comparative Toxicogenomics Database, MeSH D062065

Wastewater results in increased activity of protein:
- ESR1 (PMID 29066353)

Wastewater results in decreased expression of protein:
- PTGS2 (PMID 16177193)

Interactions in context:
- Wastewater inhibits the reaction [Dihydrotestosterone results in increased activity of AR protein] (PMID 28803809)
- Wastewater inhibits the reaction [Thyroxine binds to TTR protein] (PMID 31077750)

Effects on cell and tissue processes:
- Wastewater results in decreased positive regulation of prostaglandin biosynthetic process, in HT29 Cells (PMID 16177193)
- [Wastewater results in decreased positive regulation of prostaglandin biosynthetic process] which results in decreased abundance of Dinoprostone, in HT29 Cells (PMID 16177193)
